Organism: Paenarthrobacter aurescens (strain TC1)

Member: Thymidylate synthase, gene thyA (AAur_2992), UniProt A1R8Y7, EC 2.1.1.45
  dUMP + (6R)-5,10-methylene-5,6,7,8-tetrahydrofolate = 7,8-dihydrofolate + dTMP [RHEA:12104]
  Location: Cytoplasm
  Evidence for the pathway: by sequence model

Pathway: dTTP biosynthesis (pyrimidine metabolism) in Paenarthrobacter aurescens (strain TC1).
